IES5 (SGD:S000000894)
GO-CAM causal activity model. Organism: Saccharomyces cerevisiae S288C.

Annotated activities:
- IES5 acts in telomere maintenance via recombination [genetic interaction: PMID 23390378]
- IES5 has no recorded molecular function [no data found: GO_REF:0000015]
Other statements:
- IES5 (located in nucleus) [high throughput direct assay: PMID 14562095]
- IES5 (part of Ino80 complex) [physical interaction: PMID 24034245]